Reaction: S-adenosyl-L-homocysteine + Magnesium protoporphyrin monomethyl ester = S-adenosyl-L-methionine + Magnesium protoporphyrin
Not balanced or not checked.
Compounds:
- S-adenosyl-L-homocysteine (MNXM1102167; chebi:57856), C14H20N6O5S, charge 0, SMILES NC1=NC=NC2=C1N=CN2[C@@H]1O[C@H](CSCC[C@H]([NH3+])C(=O)[O-])[C@@H](O)[C@H]1O
- Magnesium protoporphyrin monomethyl ester (MNXM741292; biggM:mppp9om)
- S-adenosyl-L-methionine (MNXM1363767; chebi:59789), C15H23N6O5S, charge 1, SMILES C[S+](CC[C@H]([NH3+])C(=O)[O-])C[C@H]1O[C@@H](N2C=NC3=C2N=CN=C3N)[C@H](O)[C@@H]1O
- Magnesium protoporphyrin (MNXM732750; biggM:mppp9)

The same reaction in each source database:
- BiGG: S-Adenosyl-L-homocysteine + Magnesium protoporphyrin monomethyl ester = S-Adenosyl-L-methionine + Magnesium protoporphyrin

Names: S-adenosyl-L-methionine magnesium-protoporphyrin-IX O-methyltransferase; magnesium protoporphyrin IX methyltransferase
EC numbers: 2.1.1.11 (magnesium protoporphyrin IX methyltransferase)
Source identifiers: BiGG MPOMT
MetaNetX MNXR145698
